2,4,4'-trichlorobiphenyl
organism not stated, Comparative Toxicogenomics Database, MeSH C081766

Interactions in context:
- 2,4,4'-trichlorobiphenyl analog binds to and results in decreased activity of AR protein (PMID 21843587)
- 2,4,4'-trichlorobiphenyl analog binds to and results in increased activity of ESR1 protein (PMID 21843587)
- 2,4,4'-trichlorobiphenyl analog binds to and results in increased activity of ESR2 protein (PMID 21843587)
